S-adenosyl-L-methionine biosynthesis in Stenotrophomonas maltophilia (strain K279a)

Class: Amino-acid biosynthesis

Sub-pathway: S-adenosyl-L-methionine from L-methionine
Step 1 of 1: S-adenosylmethionine synthase, gene metK (Smlt0780), UniProt B2FPC7, EC 2.5.1.6
  L-methionine + ATP + H2O = S-adenosyl-L-methionine + phosphate + diphosphate [RHEA:21080]
  Cofactors: Mg(2+), K(+)
  Location: Cytoplasm
  Evidence for the pathway: by sequence model
